Organism: Pseudomonas aeruginosa PAO1
Location: Cytoplasmic
General function: metabolic process
Specific function: lyase activity, catalytic activity

Protein: conserved hypothetical protein (PA4188)